Organism: Mus musculus

Ligands in cell-cell communication lists:
- Lrrc4c (Leucine-rich repeat-containing protein 4C): listed by OmniPath ligrecextra; PMID 14595443, 21946559, 25411505

Receptor: F8WJ48